PCK1: innate immunity interactions
Curated in InnateDB. Organism: Homo sapiens.

APP physically associates with PCK1 (physical association). protein array, PMID 21832049